Relations of Homo sapiens FAM163B in Comparative Toxicogenomics Database, through Pathway Commons

FAM163B is affected by Arsenic [PMID 36861143]; N-methyl-4-phenylpyridinium [PMID 24810058]; Resveratrol [PMID 23557933]; acrylamide [PMID 28959563, 32763439]; benzo[a]pyrene [PMID 27901495, 30157460]; cyclosporin A [PMID 27989131]; ethylparaben [PMID 37690743]; iron dichloride [PMID 35984750]; valproic acid [PMID 29154799].